rutamarin
organism not stated, Comparative Toxicogenomics Database, MeSH C022850

Rutamarin results in decreased activity of protein:
- PTPN1 (PMID 22384078)

Interactions in context:
- Wortmannin inhibits the reaction [rutamarin promotes the reaction [INS protein affects the localization of SLC2A4 protein]] (PMID 22384078)
- rutamarin binds to and results in increased activity of RXRA protein (PMID 22384078)
- RXRA mutant form inhibits the reaction [rutamarin results in increased expression of SLC2A4 mRNA] (PMID 22384078)
- Wortmannin inhibits the reaction [rutamarin affects the localization of SLC2A4 protein] (PMID 22384078)
